# [hydroxymethylglutaryl-CoA reductase (NADPH)] kinase
EC 2.7.11.31
Class: Transferases > Transferring phosphorus-containing groups > Protein-serine/threonine kinases
Systematic name: ATP:[hydroxymethylglutaryl-CoA reductase (NADPH)] phosphotransferase
Also called: AMPK; AMP-activated protein kinase; HMG-CoA reductase kinase; beta-hydroxy-beta-methylglutaryl-CoA reductase kinase; [hydroxymethylglutaryl-CoA reductase (NADPH2)] kinase; 3-hydroxy-3-methylglutaryl coenzyme A reductase kinase; 3-hydroxy-3-methylglutaryl-CoA reductase kinase; hydroxymethylglutaryl coenzyme A reductase kinase; hydroxymethylglutaryl coenzyme A reductase kinase (phosphorylating); hydroxymethylglutaryl-CoA reductase kinase; reductase kinase; STK29

[Reaction]
  ATP + [hydroxymethylglutaryl-CoA reductase (NADPH)] = ADP + [hydroxymethylglutaryl-CoA reductase (NADPH)] phosphate

[Reactions in KEGG]
  ATP + [Hydroxymethylglutaryl-CoA reductase (NADPH)] <=> ADP + [Hydroxymethylglutaryl-CoA reductase (NADPH)] phosphate (R04555)

[Substrates]
  ATP; [hydroxymethylglutaryl-CoA reductase (NADPH)]

[Products]
  ADP; [hydroxymethylglutaryl-CoA reductase (NADPH)] phosphate

[Comment]
  The enzyme is activated by AMP. EC 1.1.1.34, hydroxymethylglutaryl-CoA reductase (NADPH) is inactivated by the phosphorylation of the enzyme protein. Histones can also act as acceptors. The enzyme can also phosphorylate hepatic acetyl-CoA carboxylase (EC 6.4.1.2) and adipose hormone-sensitive lipase (EC 3.1.1.79) [5]. Thr-172 within the catalytic subunit (alpha-subunit) is the major site phosphorylated by the AMP-activated protein kinase kinase [7]. GTP can act instead of ATP [4]

[Orthologs]
  5'-AMP-activated protein kinase, catalytic alpha subunit (PRKAA, AMPK, K07198): human PRKAA1, PRKAA2; Arabidopsis KIN10, CIPK1, KIN11, SnRK1.3, CIPK20

[History]
  EC 2.7.11.31 created 1984 as EC 2.7.1.109, transferred 2005 to EC 2.7.11.31

[References]
  Beg ZH et al. 3-Hydroxy-3-methylglutaryl coenzyme A reductase: regulation of enzymatic activity by phosphorylation and dephosphorylation. Proc Natl Acad Sci U S A 75:3678-82 (1978) PMID:278983
  Gibson DM and Ingebritsen TS. Reversible modulation of liver hydroxymethylglutaryl CoA reductase. Life Sci 23:2649-64 (1978) PMID:216867
  Ingebritsen TS et al. Reversible modulation of the activities of both liver microsomal hydroxymethylglutaryl coenzyme A reductase and its inactivating enzyme. Evidence for regulation by phosphorylation-dephosphorylation. Biochem Biophys Res Commun 81:1268-77 (1978) PMID:666819
  Ferrer A et al. Allosteric activation of rat liver microsomal [hydroxymethylglutaryl-CoA reductase (NADPH)]kinase by nucleoside phosphates. Biol Chem Hoppe Seyler 368:249-57 (1987) PMID:3689494
  Weekes J et al. Specificity determinants for the AMP-activated protein kinase and its plant homologue analysed using synthetic peptides. FEBS Lett 334:335-9 (1993) PMID:7902296
  Crute BE et al. Functional domains of the alpha1 catalytic subunit of the AMP-activated protein kinase. J Biol Chem 273:35347-54 (1998) PMID:9857077
  Stein SC et al. The regulation of AMP-activated protein kinase by phosphorylation. Biochem J 345 Pt 3:437-43 (2000) PMID:10642499
